Organism: Homo sapiens
Source: DisGeNet, disease

Members (2):
1. ARSA, PSAP

Category: Metachromatic Leukodystrophy, Infant